A KEGG module

Reaction steps:
(1) (S)-1-Pyrroline-5-carboxylate + Malonyl-CoA => (2S,5S)-trans-Carboxymethylproline. Malonyl-CoA + (S)-1-Pyrroline-5-carboxylate + H2O <=> CoA + (2S,5S)-trans-Carboxymethylproline + CO2 (R10485, EC 2.3.1.226); catalysed by carboxymethylproline synthase (cpmB, carB, K18317).
(2) (2S,5S)-trans-Carboxymethylproline => (3S,5S)-Carbapenam-3-carboxylic acid. ATP + (2S,5S)-trans-Carboxymethylproline <=> AMP + Diphosphate + (3S,5S)-Carbapenam-3-carboxylic acid (R10556, EC 6.3.3.6); catalysed by carbapenam-3-carboxylate synthase (cpmA, carA, K18316).
(3) (3S,5S)-Carbapenam-3-carboxylic acid => (5R)-Carbapen-2-em-3-carboxylate. (3S,5S)-Carbapenam-3-carboxylic acid + 2-Oxoglutarate + Oxygen <=> (5R)-Carbapen-2-em-3-carboxylate + Succinate + CO2 + H2O (R10415, EC 1.14.20.3, 1.14.20.-); catalysed by (5R)-carbapenem-3-carboxylate synthase (cpmC, carC, K18315).

Required orthologs, block by block:
(1) carboxymethylproline synthase (cpmB, carB, K18317)
(2) carbapenam-3-carboxylate synthase (cpmA, carA, K18316)
(3) (5R)-carbapenem-3-carboxylate synthase (cpmC, carC, K18315)

Logical definition:
K18317 K18316 K18315

Organisms with the complete set:
- 16 genomes: Bacteria 16
- Including Prodigiosinella confusarubida ATCC 39006, Prodigiosinella confusarubida ATCC 39006, Prodigiosinella aquatilis, Pectobacterium aroidearum, Pectobacterium parvum, Pectobacterium cacticida

The module described above: Carbapenem-3-carboxylate biosynthesis, pyrroline-5-carboxylate + malonyl-CoA => carbapenem-3-carboxylate
KEGG module M00675
Class: Pathway modules > Biosynthesis of other secondary metabolites > Biosynthesis of beta-lactams

Pathways:
- Carbapenem biosynthesis (map00332)
- Metabolic pathways (map01100)
- Biosynthesis of secondary metabolites (map01110)
